Reaction: 2-Amino-4-hydroxy-6,7-dimethyldihydropteridine + H(+) + NADPH = 6,7-Dimethyltetrahydropterin + NADP(+)
Mass and charge balanced.

The same reaction in each source database:
- SABIO-RK: H+ + NADPH + 2-Amino-4-hydroxy-6,7-dimethyldihydropteridine = NADP+ + 2-Amino-4-hydroxy-6,7-dimethyltetrahydropteridine

Names: 6,7-dihydropteridine reductase
EC numbers: 1.5.1.34 (6,7-dihydropteridine reductase)
Source identifiers: SABIO-RK 9638
MetaNetX MNXR133866
